Candidate Homo sapiens genes, from OCR of the figure and alias matching: LGR5, LRP6, LRP5, RNF43, CTNNB1

Caption: Positive feedback loop between the Rspo/Lgr5 pathway and the Wnt/β‐catenin pathway. LRP5/6, low‐density lipoprotein receptor‐related proteins 5/6; Rspo, R‐spondin
Paper: Wnt signaling in human and mouse breast cancer: Focusing on Wnt ligands, receptors and antagonists. Ping Yin, et al. Cancer Sci. 2018 Nov;109(11):3368-3375. PMC6215866, F2
Pathway figure: Positive feedback loop between the Rspo/Lgr5 pathway and the Wnt/B‐catenin pathway
